Pathway figure: Schematic metabolic model of D. alkaliphilus for sulfide oxidation with iron(iii) oxides based on comparative transcriptomics
Paper: Microbial iron oxide respiration coupled to sulfide oxidation. Song-Can Chen, et al. Nature. 2025 Aug 27;646(8086). PMC12545173, F5

Caption: D. alkaliphilus uses a reversed canonical dissimilatory sulfate reduction (Dsr) pathway to oxidize sulfide to sulfate (blue protein labels). Sulfide reacts with DsrC to form DsrC trisulfide (DCT), which is oxidized stepwise to sulfate via DsrAB, AprAB and Sat. The reducing equivalents are transferred to iron(iii) oxides via EET mechanisms (green protein labels) facilitated by MHCs. D. alkaliphilus also has genes encoding type IV pili (grey protein labels). The tight adhesion (Tad) pilus may drive the cell adherence to the surface of solid iron oxides and/or FeS. The transcription level of each gene during MISO is indicated by mean reads per kilobase of transcript per million mapped reads (RPKM) of four replicates corresponding to the colour in the legend. Blue and green dots show significantly increased gene transcription during sulfide/FeS oxidation and ferrihydrite reduction, respectively. The identifier, full name, RPKM, statistical significance of differential transcription and genomic arrangement for each gene are provided in Extended Data Fig. 3 and Supplementary Tables 2–5. Electron flow and proton translocation are indicated by red arrows. Black dotted arrows indicate putative sulfur redox reactions with unclear enzymology. APS, adenosine-5′-phosphosulfate, Qox, oxidized menaquinone; Qred, reduced menaquinone; FoxFeR, incubation of D. alkaliphilus under formate-oxidizing and ferrihydrite-reducing conditions; FeSoxFeR, incubation of D. alkaliphilus under FeS-oxidizing and ferrihydrite-reducing conditions; Sdisp, incubation of D. alkaliphilus under S(0) disproportionation conditions; SoxFeR, incubation of D. alkaliphilus under sulfide-oxidizing and ferrihydrite-reducing conditions; SoxNR, incubation of D. alkaliphilus under sulfide-oxidizing and nitrate-reducing conditions.Source data
